Apoptosis Signaling (SMP0537035)

Organism: Homo sapiens
Category: Signaling

Summary:
Apoptosis is a highly regulated process of programmed cell death that is critical for maintaining tissue homeostasis and removing damaged or unwanted cells. It is triggered by both extrinsic and intrinsic signals, which converge on a central pathway involving a cascade of proteases, particularly caspases. In the extrinsic pathway, the process begins when Fas ligand (TNF superfamily member 6) binds to the Fas receptor (TNF receptor superfamily member 6) on the cell surface. This binding activates the Fas-associated death domain (FADD), which in turn activates Caspase-8. Caspase-8 then initiates the downstream caspase cascade by activating Caspase-3 and Caspase-7, leading to the execution of apoptosis. Similarly, TNF-related apoptosis-inducing ligand (TRAIL) also activates Fas receptor and triggers the same cascade, emphasizing the critical role of death receptors in the extrinsic pathway. The intrinsic pathway is activated by internal signals such as DNA damage, oxidative stress, or mitochondrial dysfunction. In this pathway, pro-apoptotic proteins like BAX and BAK1 are activated and translocate to the mitochondrial membrane, where they promote the release of cytochrome c into the cytosol. Cytochrome c binds to Apaf-1, forming the apoptosome complex, which activates Caspase-9. Activated Caspase-9 then triggers Caspase-3 and Caspase-7, leading to cellular degradation. Moreover, the anti-apoptotic proteins Bcl-2 and Bcl-XL normally inhibit BAX and BAK1, preventing mitochondrial membrane permeabilization. Under stress conditions, these inhibitors are neutralized, allowing apoptosis to proceed. Calcium ions play an essential role in apoptosis by activating various proteases. Calcium activates calpain-1, which further contributes to apoptosis by cleaving important substrates like Caspase-12, linking calcium signaling with endoplasmic reticulum stress. Additionally, calcium triggers the activation of BH3-interacting domain death agonist (BID), which enhances mitochondrial membrane permeabilization and facilitates cytochrome c release. This connects the intrinsic and extrinsic pathways, as BID is also cleaved by Caspase-8 in the extrinsic pathway, acting as a link between the two. The release of mitochondrial proteins such as cytochrome c and SMAC/DIABLO into the cytosol is a crucial step in both pathways. SMAC/DIABLO binds to and neutralizes inhibitors of apoptosis proteins (IAPs), such as baculoviral IAP repeat-containing 2 (BIRC2), facilitating the activation of caspases. Proteins like Granzyme B, released by cytotoxic T-cells, also promote apoptosis by directly activating Caspase-3 and Caspase-7. Furthermore, in the execution phase, Caspase-3 and Caspase-7 cleave structural components like Actin, Spectrin, and Lamin, causing cellular disintegration. Caspase-3 also cleaves Poly(ADP-ribose) polymerase (PARP), which is involved in DNA repair; its cleavage by Caspase-3 impairs DNA repair, promoting DNA fragmentation. This fragmentation is mediated by the DNA fragmentation factor (DFF), which translocates to the nucleus and cleaves DNA into oligonucleosome fragments, marking the final stages of apoptosis. Apoptosis is further regulated by several signaling molecules such as NF-kB, which can inhibit apoptosis by promoting cell survival pathways. However, under certain conditions, NF-kB can also contribute to pro-apoptotic signaling by activating caspases or promoting cytokine receptor signaling, which eventually leads to cell death. The translocation of various proteins such as BAX, BAK1, and Cytochrome c from the cytosol or mitochondria to the nucleus and other cellular compartments orchestrates the timing and execution of the apoptotic process.

Proteins:
Apoptosis regulator Bcl-2 (BCL2, P10415); Tumor necrosis factor (TNF, P01375); Calpain-1 catalytic subunit (CAPN1, P07384); Heat shock 70 kDa protein 1A/1B (HSPA1A, P08107); Sphingosine kinase 2 (SPHK2, Q9NRA0); Sphingosine kinase 1 (SPHK1, Q9NYA1); Bcl-2-like protein 1 (BCL2L1, Q07817); Serine protease HTRA2, mitochondrial (HTRA2, O43464); Apoptotic protease-activating factor 1 (APAF1, O14727); Caspase-9 (CASP9, P55211); Cytochrome c (CYCS, P99999); Caspase-3 (CASP3, P42574); Caspase-7 (CASP7, P55210); Baculoviral IAP repeat-containing protein 2 (BIRC2, Q13490); Poly [ADP-ribose] polymerase 2 (PARP2, Q9UGN5); Granzyme B (GZMB, P10144); Lamin-B1 (LMNB1, P20700); Prelamin-A/C (LMNA, P02545); Lamin-B2 (LMNB2, Q03252); Caspase-6 (CASP6, P55212); Spectrin alpha chain, non-erythrocytic 1 (SPTAN1, Q13813); Tubulin alpha-1A chain (TUBA1A, Q71U36); Eukaryotic translation initiation factor 2 subunit 1 (EIF2S1, P05198); Cyclic AMP-dependent transcription factor ATF-4 (ATF4, P18848); DNA damage-inducible transcript 3 protein (DDIT3, P35638); Beta-nerve growth factor (NGF, P01138); Protein BTG2 (BTG2, P78543); Interleukin-3 (IL3, P08700); Inhibitor of nuclear factor kappa-B kinase subunit alpha (CHUK, O15111); NF-kappa-B inhibitor alpha (NFKBIA, P25963); GTPase HRas (HRAS, P01112); Bcl-2 homologous antagonist/killer (BAK1, Q16611); Apoptosis regulator BAX (BAX, Q07812); DNA fragmentation factor subunit beta (DFFB, O76075); Endonuclease G, mitochondrial (ENDOG, Q14249); Apoptosis-inducing factor 1, mitochondrial (AIFM1, O95831); Nuclear factor NF-kappa-B p100 subunit (NFKB2, Q00653); Mitogen-activated protein kinase 3 (MAPK3, P27361); Mitogen-activated protein kinase 1 (MAPK1, P28482); Serine-protein kinase ATM (ATM, Q13315); Alkaline ceramidase 1 (ACER1, Q8TDN7); Alkaline ceramidase 2 (ACER2, Q5QJU3); Acid ceramidase (ASAH1, Q13510); DNA fragmentation factor subunit alpha (DFFA, O00273); Sphingomyelin phosphodiesterase (SMPD1, P17405); RAF1

Genes in the diagram:
CFLAR, GADD45G, FASLG, FAS, FADD, CASP8, DAXX, MAP3K5, TRAF2, ERN1, CASP12, MCL1, EIF2AK3, PIK3CA, PIK3R1, PDPK1, CSF2RB, AKT1, MAP2K1, MAP2K2, ITPR1, PRF1, TP53, CTSB, DIABLO, SEPTIN4, BBC3, PMAIP1

Compounds and other labels in the diagram:
Activation; Adenosine diphosphate; Adenosine diphosphate ribose; Calcium; Deoxyadenosine triphosphate; Guanosine diphosphate; Hydrogen peroxide; Hydroxychloroquine; Inhibition; Inositol 1,3,4-trisphosphate; Ligand; NAD; Phosphate; Protein; Sphingosine; Sphingosine 1-phosphate (d16:1-P)

References:
PMID 7528780, PMID 7826947, PMID 7980502, PMID 1713127, PMID 1375228